# Ezetimibe and atorvastatin
KEGG drug D10385
Also called: Atozet (TN); Liptruzet (TN)

Properties:
Component: Ezetimibe, (Atorvastatin calcium | Atorvastatin calcium anhydorous | Atorvastatin)

Efficacy:
Antihyperlipidemic

Metabolism:
Enzyme: CYP3A4

Class:
Hypolipidemic agent
DG01946  Hypolipidemic agent
Metabolizing enzyme substrate
DG01633  CYP3A/CYP3A4 substrate
DG02913  CYP3A4 substrate

Classification:
Anatomical Therapeutic Chemical (ATC) classification > C CARDIOVASCULAR SYSTEM > C10 LIPID MODIFYING AGENTS > C10B LIPID MODIFYING AGENTS, COMBINATIONS > C10BA Combinations of various lipid modifying agents > C10BA05 Atorvastatin and ezetimibe
Therapeutic category of drugs in Japan > 2  Agents affecting individual organs > 21  Cardiovascular agents > 218  Hyperlipidemia agents > 2189  Others
Drug groups > Hypolipidemic agent > DG01946  Hypolipidemic agent
Drug groups > Metabolizing enzyme substrate > DG01633  CYP3A/CYP3A4 substrate > DG02913  CYP3A4 substrate
Drug metabolizing enzymes and transporters [br08309.html] > Drug metabolizing enzymes

Comment:
Antihypercholesterolemia
Atorvastatin is metabolized by CYP3A4.
Therapeutic category: 2189
ATC code: C10BA05
Product: D10385<JP>

Cross-references:
PubChem: 172232478
» Japanese version   » Back
